# Dapagliflozin (JAN/USAN/INN)
KEGG drug D08897
Also called: Forxiga (TN)

Properties
Formula: C21H25ClO6
Exact mass: 408.1340
Mol weight: 408.87

Efficacy
Antidiabetic, SGLT-2 inhibitor

Targets
SLC5A2 (SGLT2)

Metabolism
Enzyme: UGT1A9

Class
Antidiabetic agent
DG02044  Hypoglycemic agent
DG01794  SGLT2 inhibitor
Metabolizing enzyme substrate
DG02924  UGT substrate
DG03188  UGT1A9 substrate

Classification
Anatomical Therapeutic Chemical (ATC) classification > A ALIMENTARY TRACT AND METABOLISM > A10 DRUGS USED IN DIABETES > A10B BLOOD GLUCOSE LOWERING DRUGS, EXCL. INSULINS > A10BK Sodium-glucose co-transporter 2 (SGLT2) inhibitors > A10BK01 Dapagliflozin
Therapeutic category of drugs in Japan > 3  Agents affecting metabolism > 39  Other agents affecting metabolism > 396  Antidiabetic agents > 3969  Others
Drug groups > Antidiabetic agent > DG02044  Hypoglycemic agent > DG01794  SGLT2 inhibitor > DG00122  Dapagliflozin
Drug groups > Metabolizing enzyme substrate > DG02924  UGT substrate > DG03188  UGT1A9 substrate > DG00122  Dapagliflozin
Target-based classification of drugs > Transporters > Solute carrier family > SLC5 > SLC5A2 (SGLT2)
Drug metabolizing enzymes and transporters [br08309.html] > Drug metabolizing enzymes

Comment
Phlorizin derivative
Treatment of type 1 or type 2 diabetes, or any condition causing hyperglycemia
Same as: C22193
Therapeutic category: 3969
ATC code: A10BK01
Chemical structure group: DG00122
Product (DG00122): D08897<JP> D09763<JP/US>
Product (mixture): D10586<US> D10826<US>

Cross-references
CAS: 461432-26-8
PubChem: 96025580
ChEBI: 85078
PDB-CCD: LE6[PDBj]
LigandBox: D08897
